# phosphoglucomutase (Phosphoglucomutase-1, PGM1, UniProt P36871)

Organism: Homo sapiens
EC: 5.4.2.2

## Function
This enzyme participates in both the breakdown and synthesis of glucose.

## Reactions catalysed
Glucose 6-phosphate => α-D-Glucose 1-phosphate
Glucose 6-phosphate <=> α-D-glucose-1-phosphate